Protein kinase B signaling pathway
Targeting the phosphoinositide-3-kinase/protein kinase B pathway in airway innate immunity. Indiwari Gopallawa, et al. World J Biol Chem. 2020 Sep 27;11(2):30-51. PMC7520643, F1

Protein kinase B signaling pathway. Stimulation of receptor tyrosine kinases or G-protein-coupled-receptors activates phosphatidylinositol (3,4,5)-trisphosphate (PIP3) which phosphorylates phosphatidylinositol 4,5-bisphosphate (PIP2) at the plasma membrane to generate PIP3. Inactive Akt in the cytosol gets recruited to the plasma membrane where it gets phosphorylated at T308 in the kinase domain by phosphoinositide dependent kinase 1 and at S473 in the regulatory domain by mTORC2 resulting in full activation; Signal termination is achieved by PTEN where it dephosphorylates PIP3 to PIP2; Additionally, PP2A and PHLPP have shown to regulate Akt kinase activity by direct dephosphorylation; Activation of Akt is known to regulate crucial transcription factors such as nuclear factor-kB (NF- kB), CREB, FOXO, and Nrf-2, each of which regulates a variety of target genes that regulate cell survival, proliferation, differentiation, migration, and metabolism; Akt is known to phosphorylate IkB kinase which phosphorylates IkB-a releasing NF-kB to translocate into the nucleus and transcribe genes; Activation of Akt might increase or suppress NF-kB regulated genes (IL-8, IL-18) depending on the stimulus. Both FOXO and CREB are known to regulate apoptosis and phosphorylation of these transcription factors by Akt, has shown to control cell survival. Nrf-2 activation by Akt increases the production of antioxidant genes such as HO-1 and NQO-1 that counteracts oxidative stress and inflammation. RTK: Receptor tyrosine kinase; GPCR: G-protein-coupled receptor; PI3K: Phosphoinositide-3-kinase; PIP2: Phosphatidylinositol 4,5-bisphosphate; Akt: Protein kinase B; PDK1: Phosphoinositide dependent kinase 1; mTORC2: Mammalian target of rapamycin; PTEN: Phosphatase and tensin homolog; PHLPP: PH domain and leucine rich repeat protein phosphatases; NF-kB: Nuclear factor kappa-light-chain-enhancer of activated B cells; CREB: cAMP response element binding protein; FOXO: Forkhead family of transcription factors; Nrf-2: Nuclear factor erythroid 2 related factor-2; PP2A: Protein phosphatase 2; HO-1: Heme oxygenase; NQO-1: NADPH quinone dehydrogenase 1.

Candidate Homo sapiens genes, from OCR of the figure and alias matching: PTEN, PDK1, NQO1
Candidate Mus musculus genes, from OCR of the figure and alias matching: Pten, Pdk1, Nq1, Nfe2l2
